Reaction: H2O + O2 + Tryptamine <-> NH3 + H2O2 + Indole-3-acetaldehyde (SABIO-RK)

Ascaris suum: non-specific polyamine oxidase (EC 1.5.3.17).
  H2O + O2 + Tryptamine => H2O2 + NH3 + Indole-3-acetaldehyde; rate law Michaelis-Menten; pH 8.5, 37 °C; Vmax 9.167e-08 mol s^-1 g^-1, Km(Tryptamine) 0.0025 M, concentration(Tryptamine) 7.5e-05 to 0.005 M
Homo sapiens: primary-amine oxidase (EC 1.4.3.21), AOC2 (O75106). Source: The unique substrate specificity of human AOC2, a semicarbazide-sensitive amine oxidase (PMID 19588076).
  Tryptamine + H2O + O2 => H2O2 + NH3 + Indole-3-acetaldehyde; tissue lung; rate law Substrate inhibition; recombinant; 37 °C; Vmax 7.778e-09 ± 8.889e-10 mol s^-1 g^-1, Ki(Tryptamine) 0.032 ± 0.029 M, concentration(Tryptamine) 0 to 0.01 M, Km(Tryptamine) 5.6e-05 ± 3.4e-05 M, Vmax/Km(Tryptamine) 0.0001389 l g^-1 s^-1
Homo sapiens: pyridoxal 5'-phosphate synthase (EC 1.4.3.5), PNPO (Q9NVS9). Source: Metabolism of vitamin B-6 by human liver (PMID 6088736).
  O2 + Tryptamine + H2O => Indole-3-acetaldehyde + NH3 + H2O2; tissue liver; cofactor Riboflavin-5-phosphate
Rattus norvegicus: monoamine oxidase (EC 1.4.3.4), Maob (P19643). Source: A key amino acid responsible for substrate selectivity of monoamine oxidase A and B (PMID 9162023).
  O2 + Tryptamine + H2O => Indole-3-acetaldehyde + H2O2 + NH3; tissue liver; cofactor FAD; rate law Michaelis-Menten; recombinant; pH 7.4, 37 °C; concentration(unknown compound) 0.83 mg/ml, concentration(Tryptamine) 0 to 0.005 M, Km(Tryptamine) 6.7e-05 ± 6e-06 M
  H2O + Tryptamine + O2 => Indole-3-acetaldehyde + NH3 + H2O2; tissue liver; cofactor FAD; Km(Tryptamine) 6.9e-05 ± 6e-06 M, concentration(Tryptamine) 0 to 0.005 M, concentration(Enzyme) 0.83 mg/ml
Rattus norvegicus: monoamine oxidase (EC 1.4.3.4), Maoa (P21396). Source: Tyrosine residues near the FAD binding site are critical for FAD binding and for the maintenance of the stable and active conformation of rat monoamine oxidase A (PMID 11754741).
  H2O + Tryptamine + O2 => Indole-3-acetaldehyde + H2O2 + NH3; rate law Michaelis-Menten; recombinant; 30 °C; kcat/Km(Tryptamine) 106.7 ± 15 M^-1 s^-1, kcat 3.5e-06 ± 1.667e-07 s^-1, Km(Tryptamine) 3.3e-05 ± 4e-06 M
  H2O + Tryptamine + O2 => Indole-3-acetaldehyde + NH3 + H2O2; kcat/Km(Tryptamine) 1.167 ± 0.2667 M^-1 s^-1, kcat 6.667e-08 ± 1.667e-08 s^-1, Km(Tryptamine) 5.5e-05 ± 2.2e-05 M
  Tryptamine + H2O + O2 => NH3 + H2O2 + Indole-3-acetaldehyde; kcat/Km(Tryptamine) 51.67 ± 23.33 M^-1 s^-1, Km(Tryptamine) 3.5e-05 ± 1.3e-05 M, kcat 1.8e-06 ± 1.833e-07 s^-1
  Tryptamine + O2 + H2O => H2O2 + NH3 + Indole-3-acetaldehyde; kcat 1.833e-07 ± 3.333e-08 s^-1, Km(Tryptamine) 0.0031 ± 0.0009 M, kcat/Km(Tryptamine) 0.06667 ± 0.01667 M^-1 s^-1
  O2 + H2O + Tryptamine => NH3 + Indole-3-acetaldehyde + H2O2; kcat 2.4e-06 ± 1.5e-07 s^-1, kcat/Km(Tryptamine) 85 ± 13.33 M^-1 s^-1, Km(Tryptamine) 2.8e-05 ± 5e-06 M
  H2O + O2 + Tryptamine => NH3 + Indole-3-acetaldehyde + H2O2; kcat/Km(Tryptamine) 31.67 ± 8.333 M^-1 s^-1, kcat 1.2e-06 ± 3.167e-07 s^-1, Km(Tryptamine) 3.8e-05 ± 1.3e-05 M
Rattus norvegicus: monoamine oxidase (EC 1.4.3.4), Maoa (P21396). Source: A key amino acid responsible for substrate selectivity of monoamine oxidase A and B (PMID 9162023).
  Tryptamine + H2O + O2 => H2O2 + Indole-3-acetaldehyde + NH3; tissue liver; cofactor FAD; rate law Michaelis-Menten; recombinant; pH 7.4, 37 °C; Km(Tryptamine) 0.00023 ± 0.0001 M, concentration(Tryptamine) 0 to 0.005 M, concentration(unknown compound) 0.83 mg/ml
  H2O + O2 + Tryptamine => Indole-3-acetaldehyde + NH3 + H2O2; tissue liver; cofactor FAD; Km(Tryptamine) 0.00022 ± 1e-05 M, concentration(Tryptamine) 0 to 0.005 M, concentration(Enzyme) 0.83 mg/ml
  H2O + O2 + Tryptamine => Indole-3-acetaldehyde + H2O2 + NH3; tissue liver; cofactor FAD; concentration(Enzyme) 0.83 mg/ml, Km(Tryptamine) 0.00021 ± 0.00012 M, concentration(Tryptamine) 0 to 0.005 M
  O2 + H2O + Tryptamine => H2O2 + Indole-3-acetaldehyde + NH3; tissue liver; cofactor FAD; concentration(Tryptamine) 0 to 0.005 M, concentration(Enzyme) 0.83 mg/ml, Km(Tryptamine) 0.00034 ± 1e-05 M
  O2 + Tryptamine + H2O => NH3 + H2O2 + Indole-3-acetaldehyde; tissue liver; cofactor FAD; Km(Tryptamine) 0.00029 ± 3e-05 M, concentration(Tryptamine) 0 to 0.005 M, concentration(Enzyme) 0.83 mg/ml